Reaction: (3S,4R)-Tetrahydrodaidzein <=> Equol
KEGG reaction R13057

## Equation
(3S,4R)-Tetrahydrodaidzein <=> Equol

## Compounds
* Equol (C14131, C15H14O3)
* (3S,4R)-Tetrahydrodaidzein (C22558, C15H14O4)

## Substrate-product pairs
* Equol / (3S,4R)-Tetrahydrodaidzein (RC01552)

## Pathways
* Degradation of flavonoids (map00946)
* Metabolic pathways (map01100)

## Modules
* Equol biosynthesis, daidzein => equol (M00966)

## Orthologs
* tetrahydrodaidzein reductase (thdr, K26071)

## Comment
* tetrahydrodaidzein reductase
* unclear reaction

## References
* Mayo B et al. Equol: A Bacterial Metabolite from The Daidzein Isoflavone and Its Presumed Beneficial Health Effects. Nutrients 11:E2231 (2019) PMID:31527435
* Lee PG et al. P212A Mutant of Dihydrodaidzein Reductase Enhances (S)-Equol Production and Enantioselectivity in a Recombinant Escherichia coli Whole-Cell Reaction System. Appl Environ Microbiol 82:1992-2002 (2016) PMID:26801575
